ModelSEED biochemistry: EC 1.3.2

9 reactions.

L-Gulonolactone + 4 Cytochromes-C-Oxidized <=> 4 H+ + Dehydroascorbate + 4 Cytochromes-C-Reduced
  unnamed reaction, rxn42385; EC 1.3.2.-; MetaCyc RXN4FS-11
2 Cytochrome c3+ + L-Galactono-1,4-lactone <=> L-Ascorbate + H+ + 2 Cytochrome c2+
  L-Galactono-1,4-lactone:ferricytochrome-c oxidoreductase, rxn00443; EC 1.3.2.3; KEGG R00640
L-Ascorbate + H+ + 2 Cytochrome c3+ <=> 2 Cytochrome c2+ + Dehydroascorbate
  R07679, rxn07494; EC 1.3.2.3; KEGG R07679
L-Galactono-1,4-lactone + 2 Cytochromes-C-Oxidized <=> L-Ascorbate + 3 H+ + 2 Cytochromes-C-Reduced
  L-galactonolactone dehydrogenase, rxn19746; EC 1.3.2.3; MetaCyc GALACTONOLACTONE-DEHYDROGENASE-RXN; also called GLDHase; GLDase; L-galactono-1,4-lactone:ferricytochrome-c oxidoreductase; L-galactono-gamma-lactone dehydrogenase
L-Galactono-1,4-lactone + 2 Cytochromes-C-Oxidized <=> L-Ascorbate + 3 H+ + 2 Cytochromes-C-Reduced
  L-galactonolactone dehydrogenase, rxn19747; EC 1.3.2.3; MetaCyc GALACTONOLACTONE-DEHYDROGENASE-RXN; also called GLDHase; GLDase; L-galactono-1,4-lactone:ferricytochrome-c oxidoreductase; L-galactono-gamma-lactone dehydrogenase; obsolete duplicate of rxn19746, rxn38107
L-Galactono-1,4-lactone + 4 Cytochromes-C-Oxidized <=> 4 H+ + Dehydroascorbate + 4 Cytochromes-C-Reduced
  L-galactonolactone dehydrogenase, rxn23448; EC 1.3.2.3; MetaCyc RXN-13183
L-Galactono-1,4-lactone + 2 Cytochromes-C-Oxidized <=> L-Ascorbate + 2 H+ + 2 Cytochrome c2+
  Galactonolactone dehydrogenase, rxn32129; EC 1.3.2.3; not balanced as written (MI:C:16/H:21/N:8/O:8/R:4|CI:1)
L-Ascorbate + 2 Cytochromes-C-Oxidized <=> 2 H+ + 2 Cytochrome c2+ + Dehydroascorbate
  -, rxn33348; EC 1.3.2.3; not balanced as written (MI:C:16/H:23/N:8/O:8/R:4|CI:3)
L-Galactono-1,4-lactone + 2 Cytochromes-C-Oxidized <=> L-Ascorbate + 3 H+ + 2 Cytochromes-C-Reduced
  L-galactonolactone dehydrogenase, rxn38107; EC 1.3.2.3; MetaCyc GALACTONOLACTONE-DEHYDROGENASE-RXN; also called GLDHase; GLDase; L-galactono-1,4-lactone:ferricytochrome-c oxidoreductase; L-galactono-gamma-lactone dehydrogenase; obsolete duplicate of rxn19746, rxn19747